hsa-miR-3140-5p
Homo sapiens, miRTarBase

Content: experimentally tested microRNA to target interactions; genes are those of the organism named

Weak evidence from HITS-CLIP, PMID 19536157 (7):
- BICD2 (BICD cargo adaptor 2)
- DHODH (dihydroorotate dehydrogenase (quinone))
- GABRB1 (gamma-aminobutyric acid type A receptor subunit beta1)
- MOGAT1 (monoacylglycerol O-acyltransferase 1)
- RAB6B (RAB6B, member RAS oncogene family)
- SCAMP2 (secretory carrier membrane protein 2)
- SIRPB2 (signal regulatory protein beta 2)

Weak evidence from HITS-CLIP, PMID 23313552 (3):
- E2F2 (E2F transcription factor 2)
- GPRC5A (G protein-coupled receptor class C group 5 member A)
- PHTF2 (putative homeodomain transcription factor 2)

Weak evidence from HITS-CLIP, PMID 23824327 (17):
CACNG8, CYLD, ENTHD1, FNBP1L, GATAD1, HID1, KDELR1, LGALS8, NEGR1, OTOG, PANK1, PDE4C, PIP4P2, POU3F3, RANBP2, SMARCC1, TEAD1

Weak evidence from HITS-CLIP, PMID 24906430 (1):
BHLHE40

Weak evidence from HITS-CLIP, PMID 27418678 (2):
MTHFD1, PRELID2

Weak evidence from PAR-CLIP, PMID 20371350 (4):
CLDN12, DLC1, PRR14L, SP1

Weak evidence from PAR-CLIP, PMID 21572407 (1):
SLC39A14

Weak evidence from PAR-CLIP, PMID 22012620 (1):
- SKIL (SKI like proto-oncogene)

Weak evidence from PAR-CLIP, PMID 22100165 (2):
- FPR2 (formyl peptide receptor 2)
- SRP68 (signal recognition particle 68)

Weak evidence from PAR-CLIP, PMID 22291592 (2):
ARL6IP6, FEM1C

Weak evidence from PAR-CLIP, PMID 23446348 (2):
PDPK1 PEX13

Weak evidence from PAR-CLIP, PMID 23592263 (7):
- AKIRIN1 (akirin 1)
- MRPL12 (mitochondrial ribosomal protein L12)
- NRARP (NOTCH regulated ankyrin repeat protein)
- SCD (stearoyl-CoA desaturase)
- SERPINH1 (serpin family H member 1)
- TMEM59 (transmembrane protein 59)
- ZNF740 (zinc finger protein 740)

Weak evidence from PAR-CLIP, PMID 26701625 (2):
ATP6V0E1, VPS35

Weak evidence from PAR-CLIP, PMID 27292025 (1):
GABARAP
